PCYT1B (Choline-phosphate cytidylyltransferase B, Q9Y5K3), Homo sapiens
============================================================

Lipid metabolism enzyme curated in SwissLipids (SLP:000001754). Curated reactions: 1.

1. CTP + H+ + phosphocholine => CDP-choline + diphosphate (RHEA:18998)